EC 2.6.1.62: adenosylmethionine-8-amino-7-oxononanoate transaminase (BRENDA) (part 2 of 2)
Reaction: S-adenosyl-L-methionine + 8-Amino-7-oxononanoate = S-adenosyl-4-methylthio-2-oxobutanoate + 7,8-diaminononanoate

Protein in Corynebacterium glutamicum: studied in [Izumi 1979, Izumi 1973]; NRRL 2311 [Izumi 1975, Stoner 1975b]; bioA (P46395) [Shi 2017]
Natural substrates and products in Corynebacterium glutamicum: S-adenosyl-L-methionine + 8-amino-7-oxononanoate -> S-adenosyl-4-methylthio-2-oxobutanoate + 7,8-diaminononanoate (biotin synthesis) [Izumi 1979, Izumi 1975, Izumi 1973]
Substrates and products in Corynebacterium glutamicum: S-adenosyl-L-methionine + 7-amino-8-oxononanoate -> S-adenosyl-4-methylthio-2-oxobutanoate + 7,8-diaminononanoate (1% of the activity of 8-amino-7-oxononanoate) [Izumi 1979, Izumi 1975, Stoner 1975b]; S-adenosyl-L-methionine + 8-amino-7-oxononanoate -> S-adenosyl-4-methylthio-2-oxobutanoate + 7,8-diaminononanoate (synonym: 7-keto-8-aminopelargonic acid, KAPA) [Izumi 1979, Izumi 1975, Izumi 1973, Stoner 1975b]; the enzyme also catalzes the reaction of EC 2.6.1.19, the 4-aminobutanoate transaminase reaction, but with much less activity compared to the adenosylmethionine-8-amino-7-oxononanoate aminotransferase activity. Substrate specificity analysis [Shi 2017]
Cofactors in Corynebacterium glutamicum: pyridoxal 5'-phosphate (cofactor) [Izumi 1979, Izumi 1975, Stoner 1975b]; pyridoxamine 5'-phosphate (active as cofactor) [Izumi 1979, Izumi 1975, Stoner 1975b]; pyridoxal 5'-phosphate (Km: 0.00083 mM) [Izumi 1975]; pyridoxamine 5'-phosphate (Km: 0.0012 mM) [Izumi 1975]; pyridoxal 5'-phosphate (PLP) [Shi 2017]
Inhibitors (-) in Corynebacterium glutamicum: As5+ [Izumi 1979, Izumi 1975]; Co2+ [Izumi 1979]; HgCl2 [Izumi 1979]; hydroxylamine [Izumi 1979]; iodoacetate [Izumi 1979, Izumi 1975]; isoniazid [Izumi 1979]; p-chloromercuribenzoate [Izumi 1979]; phenylhydrazine [Izumi 1979]; Semicarbazide [Izumi 1979]; 7-Keto-8-aminopelargonic acid (substrate inhibition above 0.1 mM) [Izumi 1975]; Ca2+ [Izumi 1975]; Co2+ (94% inhibition at 1 mM) [Izumi 1975]; D-cycloserine [Izumi 1975]; DL-Penicillamine [Izumi 1975]; HgCl2 (100% inhibition at 1 mM) [Izumi 1975]; hydroxylamine (100% inhibition at 1 mM) [Izumi 1975]; isoniazid (94% inhibition at 1 mM) [Izumi 1975]; KCN [Izumi 1975]; p-chloromercuribenzoate (100% inhibition at 1 mM) [Izumi 1975]; Pb2+ [Izumi 1975]; phenylhydrazine (100% inhibition at 1 mM) [Izumi 1975]; Semicarbazide (100% inhibition at 1 mM) [Izumi 1975]; 7-Keto-8-aminopelargonic acid [Stoner 1975b]
KM in Corynebacterium glutamicum: 0.00083 mM for pyridoxal 5'-phosphate (pH 8, 37°C) [Izumi 1975]; 0.0012 mM for pyridoxamine 5'-phosphate (pH 8, 37°C) [Izumi 1975]; 0.069 mM for 8-Amino-7-oxononanoate (pH 8, 37°C) [Izumi 1975]; 0.55 mM for S-adenosyl-L-methionine (pH 8, 37°C) [Izumi 1975]; 1.1 mM for 7-amino-8-oxononanoate (pH 8, 37°C) [Izumi 1975]
Specific activity in Corynebacterium glutamicum: 19.9 µmol/min/mg [Izumi 1979, Izumi 1973]; 0.03 µmol/min/mg (NCgl2515 activity, with substrate 4-aminobutanoate, pH 8.0, 30°C) [Shi 2017]
Function in Corynebacterium glutamicum: malfunction (deletion of the gabT gene encoding GABA-T cannot prevent GABA from decomposing at neutral pH. An additional transaminase gene, NCgl2515, is deleted in a gabT-deleted GAD strain, but the GABA concentration in this gabT-deleted GAD strain NCgl2515 remains unaltered when pH is maintained at pH 7.5-8.0, demonstrating that GABA decomposition is reduced) [Shi 2017]; metabolism (unlike GabT (EC 2.6.1.19), which exhibits high GABA-T activity and utilizes only 2-oxoglutarate as amino acceptor, the purified NCgl2515 protein exhibits very low GABA-T activity only when coupled with succinate-semialdehyde dehydrogenase (SSADH), GabD, but can utilize both 2-oxoglutarate and pyruvate as amino acceptor) [Shi 2017]
Variants in Corynebacterium glutamicum: construction of the gabT NCgl2515-deleted GAD strain SYN203, deletion of the gabT gene encoding GABA-T, and deletion of the additional transaminase gene, NCgl2515, in a gabT-deleted GAD strain [Shi 2017]
Molecular weight in Corynebacterium glutamicum: 24000 Da (sedimentation equilibrium method) [Izumi 1975]
pH optimum in Corynebacterium glutamicum: 8.5 [Izumi 1979, Izumi 1975, Stoner 1975b]; 8 (assay at) [Shi 2017]
Temperature optimum in Corynebacterium glutamicum: 37 °C [Izumi 1979, Izumi 1975, Stoner 1975b]; 30 °C (assay at) [Shi 2017]
Temperature range in Corynebacterium glutamicum: 25-50 °C (25°C: about 65% of activity maximum, 50°C: about 60% of activity maximum) [Izumi 1975]
pH stability in Corynebacterium glutamicum: 7-11 (30 min, stable) [Izumi 1979, Izumi 1975]
Thermal stability in Corynebacterium glutamicum: 7-60 °C (10 min, stable) [Izumi 1979, Izumi 1975]; 70 °C (10 min, complete loss of activity) [Izumi 1975]
Cloning in Corynebacterium glutamicum: gene NCgl2515, recombinant expression of His6-tagged enzyme in Escherichia coli strain BL21(DE3) [Shi 2017]
Purification in Corynebacterium glutamicum: homogeneity [Izumi 1979, Izumi 1975]; recombinant His6-tagged enzyme from Escherichia coli strain BL21(DE3) by nickel affinity chromatography [Shi 2017]
Names used in Corynebacterium glutamicum: bioA [Shi 2017]; cf. EC 2.6.1.19, 4-aminobutyrate aminotransferase [Shi 2017]; NCgl2515 [Shi 2017]

Protein in Psychrobacter cryohalolentis: bioA (Q1QDV8) [Bezsudnova 2018]
Natural substrates and products in Psychrobacter cryohalolentis: S-adenosyl-L-methionine + 8-amino-7-oxononanoate -> S-adenosyl-4-(methylsulfanyl)-2-oxobutanoate + 7,8-diaminononanoate [Bezsudnova 2018]
Substrates and products in Psychrobacter cryohalolentis: 2,3-butanedione + (S)-(-)-1-phenylpropylamine -> ? [Bezsudnova 2018]; 2,3-dihydroxypropanaldehyde + (S)-(-)-1-phenylethylamine -> ? [Bezsudnova 2018]; 2,3-hexanedione + (S)-(-)-1-phenylethylamine -> ? [Bezsudnova 2018]; 2,3-pentanedione + (S)-(-)-1-phenylethylamine -> ? [Bezsudnova 2018]; 2-oxo-2-phenylacetaldehyde + (S)-(-)-1-phenylethylamine -> ? [Bezsudnova 2018]; benzaldehyde + (S)-(-)-1-phenylethylamine -> propiophenone + ? [Bezsudnova 2018]; glyoxylate + (S)-(-)-1-phenylethylamine -> ? [Bezsudnova 2018]; hexanaldehyde + (S)-(-)-1-phenylethylamine -> ? [Bezsudnova 2018]; isobutyraldehyde + (S)-(-)-1-phenylethylamine -> acetophenone + ? (molecular docking study) [Bezsudnova 2018]; isobutyraldehyde + (S)-(-)-1-phenylpropylamine -> acetophenone + ? [Bezsudnova 2018]; 7,8-diaminopelargonic acid transaminase (synthase), previously considered to be highly specific, is able to convert (S)-(-)-1-phenylethylamine and a number of aldehydes and diketones. Only a weak activity towards pyruvate is detected. The enzyme shows (S)-amine transaminase activity. The Pcryo361 affinity towards (S)-(-)-1-phenylethylamine arises from the recognition of the hydrophobic parts of the specific substrates, S-adenosyl-L-methionine and 7-keto-8-aminopelargonic acid, and from the flexibility of the active site. Analysis of the half-transamination reaction measuring a decrease in aldimine concentration in the presence of different concentrations of S-adenosyl-L-methionine, (S)-(-)-1-phenylethylamine, L-lysine, and (S)-(-)-1,2-diaminopropane, substrate specificity of enzyme Pcryo361 in the half and the overall reactions, overview. No activity towards 2,4-pentanedione, 2-oxobutyrate, or acetone as amine acceptor substrates, poor activity with pyruvate, no activity with (R)-(-)-1-phenylethylamine as amine donor substrate [Bezsudnova 2018]; propanaldehyde + (S)-(-)-1-phenylethylamine -> ? [Bezsudnova 2018]; pyruvaldehyde + (S)-(-)-1-phenylethylamine -> ? [Bezsudnova 2018]
Cofactors in Psychrobacter cryohalolentis: pyridoxal 5'-phosphate (PLP) [Bezsudnova 2018]
KM in Psychrobacter cryohalolentis: kinetic analysis of the half-reaction with different substrates [Bezsudnova 2018]; 0.22 mM for 2,3-Butanedione (pH 8.0, 35°C, with (S)-(-)-1-phenylethylamine) [Bezsudnova 2018]; 1.4 mM for (S)-(-)-1-phenylethylamine (pH 8.0, 35°C, with isobutyraldehyde) [Bezsudnova 2018]; 3.87 mM for Isobutyraldehyde (pH 8.0, 35°C, with (S)-(-)-1-phenylethylamine) [Bezsudnova 2018]; 8.2 mM for (S)-(-)-1-phenylethylamine (pH 8.0, 35°C, with 2,3-butanedione) [Bezsudnova 2018]
kcat in Psychrobacter cryohalolentis: 0.026 s-1 for 2,3-Butanedione (pH 8.0, 35°C, with (S)-(-)-1-phenylethylamine) [Bezsudnova 2018]; 0.045 s-1 for (S)-(-)-1-phenylethylamine (pH 8.0, 35°C, with 2,3-butanedione) [Bezsudnova 2018]; 0.16 s-1 for (S)-(-)-1-phenylethylamine (pH 8.0, 35°C, with isobutyraldehyde) [Bezsudnova 2018]; 0.25 s-1 for Isobutyraldehyde (pH 8.0, 35°C, with (S)-(-)-1-phenylethylamine) [Bezsudnova 2018]
kcat/KM in Psychrobacter cryohalolentis: 0.0055 mM-1 s-1 for (S)-(-)-1-phenylethylamine (pH 8.0, 35°C, with 2,3-butanedione) [Bezsudnova 2018]; 0.065 mM-1 s-1 for Isobutyraldehyde (pH 8.0, 35°C, with (S)-(-)-1-phenylethylamine) [Bezsudnova 2018]; 0.11 mM-1 s-1 for (S)-(-)-1-phenylethylamine (pH 8.0, 35°C, with isobutyraldehyde) [Bezsudnova 2018]; 0.12 mM-1 s-1 for 2,3-Butanedione (pH 8.0, 35°C, with (S)-(-)-1-phenylethylamine) [Bezsudnova 2018]
Function in Psychrobacter cryohalolentis: evolution (the enzyme belongs to class III of the superfamily of aminotransferases (transaminase, TA)) [Bezsudnova 2018]; the conversion of amines is a promiscuous activity of many transaminases of class III and is independent from their natural function. Molecular docking calculations of S-adenosyl-L-methionine, (S)-(-)-1-phenylethylamine, and its quinonoid intermediates in the active site of the enzyme [Bezsudnova 2018]
pH optimum in Psychrobacter cryohalolentis: 9-11 [Bezsudnova 2018]
Temperature optimum in Psychrobacter cryohalolentis: 35-42 °C [Bezsudnova 2018]
Crystal structure in Psychrobacter cryohalolentis: purified recombinant enzyme, sitting drop vapor diffusion method, mixing of 11 mg/ml protein in 50 mM Tris, 100 mM NaCl, and 0.02 mM PLP, pH 7.9, with precipitant solution containing 0.1 M sodium citrate, pH 6.1, 0.2 M potassium sodium tartrate, and 1.8 M ammonium sulfate. A glass capillary containing 0.008 ml of protein solution is mounted in the gel tube with 1% agarose presoaked in 1 ml of the precipitant solution, method optimization, 1 month at 20°C. X-ray diffraction structure determination and analysis at 1.6 A resolution [Bezsudnova 2018]
Cloning in Psychrobacter cryohalolentis: gene Pcryo-0361, recombinant expression of N-terminally His-tagged enzyme in Escherichia coli strain BL21Star [Bezsudnova 2018]
Names used in Psychrobacter cryohalolentis: 7,8-diaminopelargonic acid synthase [Bezsudnova 2018]; 7,8-diaminopelargonic acid transaminase [Bezsudnova 2018]; diaminopelargonic acid transaminase [Bezsudnova 2018]; cf. EC 2.6.1, (S)-specific amine transaminase ((S)-ATA) [Bezsudnova 2018]; Pcryo_0361 [Bezsudnova 2018]

Protein in Arabidopsis thaliana: BIO3-BIO1 (B0F481) (BIO3-BIO1 (B0F481): bifunctional dethiobiotin synthetase/diaminopelargonic acid aminotransferase; BIO3-BIO1 (B0F481): bifunctional enzyme dethiobiotin synthetase-diaminopelargonic acid aminotransferase, gene produces a bicistronic transcript potentially encoding separate monofunctional proteins that can be produced following an alternative splicing mechanism) [Cobessi 2012]
Natural substrates and products in Arabidopsis thaliana: the BIO3-BIO1 fusion protein is the sole protein form produced by the BIO3-BIO1 locus in Arabidopsis. The enzyme catalyzes both diaminopelargonic acid aminotransferase and dethiobiotin synthetase reactions in vitro. In the course of the reaction, the diaminopelargonic acid intermediate is directly transferred from the both diaminopelargonic acid aminotransferase active site to the dethiobiotin synthetase active site [Cobessi 2012]
Substrates and products in Arabidopsis thaliana: no substrates: L-Asp, L-Glu, L-Met, L-Lys, S-adenosylhomocysteine, and 5'-deoxy-5'-methylthioadenosine [Cobessi 2012]; the bifunctional enzyme catalyzes both diaminopelargonic acid aminotransferase and dethiobiotin synthetase reactions in vitro. In the course of the reaction, the diaminopelargonic acid intermediate is directly transferred from the diaminopelargonic acid aminotransferase active site to the dethiobiotin synthetase active site. The overall reaction is rate limited by the diaminopelargonic acid aminotransferase activity [Cobessi 2012]; the BIO3-BIO1 fusion protein is the sole protein form produced by the BIO3-BIO1 locus in Arabidopsis. The enzyme catalyzes both diaminopelargonic acid aminotransferase and dethiobiotin synthetase reactions in vitro. In the course of the reaction, the diaminopelargonic acid intermediate is directly transferred from the both diaminopelargonic acid aminotransferase active site to the dethiobiotin synthetase active site. The enzyme exhibits a kinetic cooperativity with respect to all tested substrates and for both reactions [Cobessi 2012]; S-adenosyl-L-methionine + 8-amino-7-oxononanoate -> S-adenosyl-4-methylthio-2-oxobutanoate + 7,8-diaminononanoate [Cobessi 2012]
KM in Arabidopsis thaliana: 0.0046 mM for 8-Amino-7-oxononanoate (mutant F326Y, pH 8.6, 37°C) [Cobessi 2012]; 0.0046 mM for 8-Amino-7-oxononanoate (mutant F326Y, K0.5 value, Hill coefficient 1.36, pH 8.6, 37°C) [Cobessi 2012]; 0.0048 mM for 8-Amino-7-oxononanoate (wild-type, pH 8.6, 37°C) [Cobessi 2012]; 0.0048 mM for 8-Amino-7-oxononanoate (wild-type, K0.5 value, Hill coefficient 1.29, pH 8.6, 37°C) [Cobessi 2012]; 0.6-3 mM for S-adenosyl-L-methionine (wild-type, K0.5 value, Hill coefficient 1.34, pH 8.6, 37°C) [Cobessi 2012]; 0.63 mM for S-adenosyl-L-methionine (wild-type, pH 8.6, 37°C) [Cobessi 2012]; 1.63 mM for S-adenosyl-L-methionine (mutant F326Y, pH 8.6, 37°C) [Cobessi 2012]; 1.65 mM for S-adenosyl-L-methionine (mutant F326Y, K0.5 value, Hill coefficient 1.23, pH 8.6, 37°C) [Cobessi 2012]
kcat in Arabidopsis thaliana: 0.001 s-1 for S-adenosyl-L-methionine (mutant F326Y, pH 8.6, 37°C) [Cobessi 2012]; 0.0012 s-1 for S-adenosyl-L-methionine (wild-type, pH 8.6, 37°C) [Cobessi 2012]
Localisation in Arabidopsis thaliana: mitochondrion [Cobessi 2012]; mitochondrion (mitochondrial matrix) [Cobessi 2012]
Variants in Arabidopsis thaliana: F326Y (no major impact on kinetic parameters) [Cobessi 2012]; F326Y (mutant improves the recombinant enzyme solubility and stability) [Cobessi 2012]; I793W (mutation predicted to obstruct the observed external crevice. In contrast with the wild-type enzyme, mutant exhibits progress curves with an obvious lag phase with extrapolated transient times of 12 min, as expected for nonchanneling controls) [Cobessi 2012]; I793W (mutant is predicted to obstruct the observed external crevice. Mutant exhibits progress curves with obvious lag phases with extrapolated transient times of 10 to 12 min, as expected for nonchanneling controls) [Cobessi 2012]; S360Y (mutation predicted to obstruct the observed external crevice. In contrast with the wild-type enzyme, mutant exhibits progress curves with an obvious lag phase with extrapolated transient times of 10 min, as expected for nonchanneling controls) [Cobessi 2012]; S360Y (mutant is predicted to obstruct the observed external crevice. Mutant exhibits progress curves with obvious lag phases with extrapolated transient times of 10 to 12 min, as expected for nonchanneling controls) [Cobessi 2012]
Subunits in Arabidopsis thaliana: x * 90000, SDS-PAGE [Cobessi 2012]; the BIO3-BIO1 fusion protein is the sole protein form produced by the BIO3-BIO1 locus in Arabidopsis. The enzyme catalyzes both diaminopelargonic acid aminotransferase and dethiobiotin synthetase reactions in vitro [Cobessi 2012]
Molecular weight in Arabidopsis thaliana: 90000 Da (x * 90000, SDS-PAGE) [Cobessi 2012]
Crystal structure in Arabidopsis thaliana: crystallization of the native and the selenomethionine enzyme, without ligand in two different space groups. In both cases, the structures show a dimer made of two monomers related by a noncrystallographic twofold axis [Cobessi 2012]; native and the selenomethionine enzyme without ligand, in two different space groups. The structures show a dimer made of two monomers related by a noncrystallographic twofold axis [Cobessi 2012]
Cloning in Arabidopsis thaliana: expression in Escherichia coli as truncated protein, with an N-terminal 22-residue deletion [Cobessi 2012]
Application in Arabidopsis thaliana: analysis (radiochemical assay for the bifunctional enzyme that monitors the formation of acid stable [14C]-DTB from acid-labile 14CO2 in the presence of appropriate substrates and cofactors) [Cobessi 2012]
Names used in Arabidopsis thaliana: Bio3-Bio1 [Cobessi 2012]

Protein in Bacillus subtilis: gene bioA, strains BI282 and BI603, no activity in strain BI9 [Van Arsdell 2005]
Reaction and mechanism in Bacillus subtilis: S-adenosyl-L-methionine + 8-amino-7-oxononanoate = S-adenosyl-4-(methylsulfanyl)-2-oxobutanoate + 7,8-diaminononanoate (double displacement or ping pong reaction mechanism) [Van Arsdell 2005]
Natural substrates and products in Bacillus subtilis: DL-lysine + 8-amino-7-oxononanoate -> ? + (7S,8R)-diaminononanoate (L-lysine is preferred) [Van Arsdell 2005]
Substrates and products in Bacillus subtilis: enzyme does not utilize S-adenosyl-L-methionine, Nalpha-acetyl-L-lysine, Nepsilon-acetyl-L-lysine, Nepsilon-methyl-L-lysine, glycine-lysine dipeptide, lysine-glycine dipeptide, and diaminopimelic acid as amino donors [Van Arsdell 2005]; S-2-aminoethyl-L-cysteine + 8-amino-7-oxononanoate -> ? + (7S,8R)-diaminononanoate [Van Arsdell 2005]
Cofactors in Bacillus subtilis: pyridoxal 5'-phosphate [Van Arsdell 2005]
Inhibitors (-) in Bacillus subtilis: 8-Amino-7-oxononanoate (substrate inhibition above 0.08 mM) [Van Arsdell 2005]
KM in Bacillus subtilis: kinetics [Van Arsdell 2005]
Specific activity in Bacillus subtilis: bioindicator assay method, overview [Van Arsdell 2005]
pH optimum in Bacillus subtilis: 8.6 [Van Arsdell 2005]
Temperature optimum in Bacillus subtilis: 37 °C (assay at) [Van Arsdell 2005]
Cloning in Bacillus subtilis: expression in strain PY79 [Van Arsdell 2005]
Application in Bacillus subtilis: biotechnology (evaluation of biotin overproduction, biotin production by Bacillus subtilis fermentation can be optimized by addition of exogenous lysine or mutational deregulation of lysine in the producing strain) [Van Arsdell 2005]
Names used in Bacillus subtilis: DAPA amino transferase [Van Arsdell 2005]

Protein in Psychrobacter cryohalolentis ATCC BAA-1226 / Psychrobacter cryohalolentis DSM 17306 / Psychrobacter cryohalolentis K5 / Psychrobacter cryohalolentis VKM B-2378: bioA (Q1QDV8) [Bezsudnova 2018]
Natural substrates and products in Psychrobacter cryohalolentis ATCC BAA-1226 / Psychrobacter cryohalolentis DSM 17306 / Psychrobacter cryohalolentis K5 / Psychrobacter cryohalolentis VKM B-2378: S-adenosyl-L-methionine + 8-amino-7-oxononanoate -> S-adenosyl-4-(methylsulfanyl)-2-oxobutanoate + 7,8-diaminononanoate [Bezsudnova 2018]
Substrates and products in Psychrobacter cryohalolentis ATCC BAA-1226 / Psychrobacter cryohalolentis DSM 17306 / Psychrobacter cryohalolentis K5 / Psychrobacter cryohalolentis VKM B-2378: 2,3-butanedione + (S)-(-)-1-phenylpropylamine -> ? [Bezsudnova 2018]; 2,3-dihydroxypropanaldehyde + (S)-(-)-1-phenylethylamine -> ? [Bezsudnova 2018]; 2,3-hexanedione + (S)-(-)-1-phenylethylamine -> ? [Bezsudnova 2018]; 7,8-diaminopelargonic acid transaminase (synthase), previously considered to be highly specific, is able to convert (S)-(-)-1-phenylethylamine and a number of aldehydes and diketones. Only a weak activity towards pyruvate is detected. The enzyme shows (S)-amine transaminase activity. The Pcryo361 affinity towards (S)-(-)-1-phenylethylamine arises from the recognition of the hydrophobic parts of the specific substrates, S-adenosyl-L-methionine and 7-keto-8-aminopelargonic acid, and from the flexibility of the active site. Analysis of the half-transamination reaction measuring a decrease in aldimine concentration in the presence of different concentrations of S-adenosyl-L-methionine, (S)-(-)-1-phenylethylamine, L-lysine, and (S)-(-)-1,2-diaminopropane, substrate specificity of enzyme Pcryo361 in the half and the overall reactions, overview. No activity towards 2,4-pentanedione, 2-oxobutyrate, or acetone as amine acceptor substrates, poor activity with pyruvate, no activity with (R)-(-)-1-phenylethylamine as amine donor substrate [Bezsudnova 2018]

Protein in Bacillus roseus: IAM 1257 [Izumi 1979, Izumi 1975, Izumi 1973]
Natural substrates and products in Bacillus roseus: S-adenosyl-L-methionine + 8-amino-7-oxononanoate -> S-adenosyl-4-methylthio-2-oxobutanoate + 7,8-diaminononanoate (biotin synthesis) [Izumi 1979, Izumi 1975, Izumi 1973]
Substrates and products in Bacillus roseus: S-adenosyl-L-methionine + 8-amino-7-oxononanoate -> S-adenosyl-4-methylthio-2-oxobutanoate + 7,8-diaminononanoate (synonym: 7-keto-8-aminopelargonic acid, KAPA) [Izumi 1979, Izumi 1975, Izumi 1973]
Cofactors in Bacillus roseus: pyridoxal 5'-phosphate (cofactor) [Izumi 1979, Izumi 1975]; pyridoxamine 5'-phosphate (active as cofactor) [Izumi 1979, Izumi 1975]

Protein in Kocuria rosea: IFO 3764 [Izumi 1979, Izumi 1975, Izumi 1973]
Natural substrates and products in Kocuria rosea: S-adenosyl-L-methionine + 8-amino-7-oxononanoate -> S-adenosyl-4-methylthio-2-oxobutanoate + 7,8-diaminononanoate (biotin synthesis) [Izumi 1979, Izumi 1975, Izumi 1973]
Substrates and products in Kocuria rosea: S-adenosyl-L-methionine + 8-amino-7-oxononanoate -> S-adenosyl-4-methylthio-2-oxobutanoate + 7,8-diaminononanoate (synonym: 7-keto-8-aminopelargonic acid, KAPA) [Izumi 1979, Izumi 1975, Izumi 1973]
Cofactors in Kocuria rosea: pyridoxal 5'-phosphate (cofactor) [Izumi 1979, Izumi 1975]; pyridoxamine 5'-phosphate (active as cofactor) [Izumi 1979, Izumi 1975]

Protein in Salmonella enterica subsp. enterica serovar Typhimurium: AJ 2635, AJ 2636 [Izumi 1979, Izumi 1975, Izumi 1973]
Natural substrates and products in Salmonella enterica subsp. enterica serovar Typhimurium: S-adenosyl-L-methionine + 8-amino-7-oxononanoate -> S-adenosyl-4-methylthio-2-oxobutanoate + 7,8-diaminononanoate (biotin synthesis) [Izumi 1979, Izumi 1975, Izumi 1973]
Substrates and products in Salmonella enterica subsp. enterica serovar Typhimurium: S-adenosyl-L-methionine + 8-amino-7-oxononanoate -> S-adenosyl-4-methylthio-2-oxobutanoate + 7,8-diaminononanoate (synonym: 7-keto-8-aminopelargonic acid, KAPA) [Izumi 1979, Izumi 1975, Izumi 1973]
Cofactors in Salmonella enterica subsp. enterica serovar Typhimurium: pyridoxal 5'-phosphate (cofactor) [Izumi 1979, Izumi 1975]; pyridoxamine 5'-phosphate (active as cofactor) [Izumi 1979, Izumi 1975]

Protein in Corynebacterium glutamicum NRRL 2311: NRRL 2311 [Izumi 1975, Stoner 1975b]
Natural substrates and products in Corynebacterium glutamicum NRRL 2311: S-adenosyl-L-methionine + 8-amino-7-oxononanoate -> S-adenosyl-4-methylthio-2-oxobutanoate + 7,8-diaminononanoate (biotin synthesis) [Izumi 1975]
Substrates and products in Corynebacterium glutamicum NRRL 2311: S-adenosyl-L-methionine + 7-amino-8-oxononanoate -> S-adenosyl-4-methylthio-2-oxobutanoate + 7,8-diaminononanoate (1% of the activity of 8-amino-7-oxononanoate) [Izumi 1975, Stoner 1975b]; S-adenosyl-L-methionine + 8-amino-7-oxononanoate -> S-adenosyl-4-methylthio-2-oxobutanoate + 7,8-diaminononanoate (synonym: 7-keto-8-aminopelargonic acid, KAPA) [Izumi 1975, Stoner 1975b]

Protein in Escherichia coli AKV 0015: AKV 0015 [Izumi 1975]
Natural substrates and products in Escherichia coli AKV 0015: S-adenosyl-L-methionine + 8-amino-7-oxononanoate -> S-adenosyl-4-methylthio-2-oxobutanoate + 7,8-diaminononanoate (biotin synthesis) [Izumi 1975]
Substrates and products in Escherichia coli AKV 0015: S-adenosyl-L-methionine + 7-amino-8-oxononanoate -> S-adenosyl-4-methylthio-2-oxobutanoate + 7,8-diaminononanoate (1% of the activity of 8-amino-7-oxononanoate) [Izumi 1975]; S-adenosyl-L-methionine + 8-amino-7-oxononanoate -> S-adenosyl-4-methylthio-2-oxobutanoate + 7,8-diaminononanoate (synonym: 7-keto-8-aminopelargonic acid, KAPA) [Izumi 1975]

Protein in Mycobacterium tuberculosis ATCC 25618: bioA (P9WQ81) [Mann 2006, Mann 2009, Mann 2013, Shi 2012, Billones 2017]
Natural substrates and products in Mycobacterium tuberculosis ATCC 25618: S-adenosyl-L-methionine + 8-amino-7-oxononanoate -> S-adenosyl-4-(methylsulfanyl)-2-oxobutanoate + 7,8-diaminononanoate [Billones 2017]
Substrates and products in Mycobacterium tuberculosis ATCC 25618: S-adenosyl-L-methionine + 8-amino-7-oxononanoate -> S-adenosyl-4-methylthio-2-oxobutanoate + 7,8-diaminononanoate [Mann 2006, Mann 2013]; S-adenosyl-L-methionine + (S)-8-amino-7-oxononanoate -> S-adenosyl-4-methylthio-2-oxobutanoate + 7,8-diaminononanoate (enzyme only uses (S)-8-amino-7-oxononanoate as substrate) [Mann 2009]

Protein in Bacillus roseus IAM 1257: IAM 1257 [Izumi 1979, Izumi 1975, Izumi 1973]
Natural substrates and products in Bacillus roseus IAM 1257: S-adenosyl-L-methionine + 8-amino-7-oxononanoate -> S-adenosyl-4-methylthio-2-oxobutanoate + 7,8-diaminononanoate (biotin synthesis) [Izumi 1979, Izumi 1975, Izumi 1973]
Substrates and products in Bacillus roseus IAM 1257: S-adenosyl-L-methionine + 8-amino-7-oxononanoate -> S-adenosyl-4-methylthio-2-oxobutanoate + 7,8-diaminononanoate (synonym: 7-keto-8-aminopelargonic acid, KAPA) [Izumi 1979, Izumi 1975, Izumi 1973]

Protein in Mycobacterium tuberculosis CDC 1551: bioA (P9WQ80) [Dey 2010]
Substrates and products in Mycobacterium tuberculosis CDC 1551: S-adenosyl-L-methionine + 8-amino-7-oxononanoate -> S-adenosyl-4-methylthio-2-oxobutanoate + 7,8-diaminononanoate [Dey 2010]; S-adenosyl-L-methionine + sinefungin -> S-adenosyl-4-methylthio-2-oxobutanoate + ? [Dey 2010]

Protein in Mycobacterium tuberculosis H37Rv: bioA (P9WQ81) [Dai 2014, Dai 2015, Billones 2017]
Natural substrates and products in Mycobacterium tuberculosis H37Rv: S-adenosyl-L-methionine + 8-amino-7-oxononanoate -> S-adenosyl-4-(methylsulfanyl)-2-oxobutanoate + 7,8-diaminononanoate [Billones 2017]

Protein in Mycobacterium tuberculosis ATCC 25177: moeY (A5U255) [Billones 2017]
Natural substrates and products in Mycobacterium tuberculosis ATCC 25177: pimeloyl-[acyl-carrier protein] + L-alanine -> 8-amino-7-oxononanoate + CO2 + holo-[acyl-carrier protein] [Billones 2017]

Protein in Corynebacterium glutamicum ATCC 13032 / Corynebacterium glutamicum BCRC 11384 / Corynebacterium glutamicum DSM 20300 / Corynebacterium glutamicum JCM 1318 / Corynebacterium glutamicum LMG 3730 / Corynebacterium glutamicum NCIMB 10025: bioA (P46395) [Shi 2017]
Substrates and products in Corynebacterium glutamicum ATCC 13032 / Corynebacterium glutamicum BCRC 11384 / Corynebacterium glutamicum DSM 20300 / Corynebacterium glutamicum JCM 1318 / Corynebacterium glutamicum LMG 3730 / Corynebacterium glutamicum NCIMB 10025: the enzyme also catalzes the reaction of EC 2.6.1.19, the 4-aminobutanoate transaminase reaction, but with much less activity compared to the adenosylmethionine-8-amino-7-oxononanoate aminotransferase activity. Substrate specificity analysis [Shi 2017]

References:
[Izumi 1979] Izumi, Y.; Tani, Y.; Ogata, K. Microbiological biosynthesis of biotin (1979), Methods Enzymol., 62, 326-338.
[Izumi 1975] Izumi, Y.; Sato, K.; Tani, Y.; Ogata, K. Biosynthesis of biotin by microorganisms. XV. 7,8-Diaminopelargonic acid aminotransferase, an enzyme involved in biotin biosynthesis by microorganisms (1975), Agric. Biol. Chem., 39, 175-181.
[Izumi 1973] Izumi, Y.; Sato, K.; Tani, Y.; Ogata, K. 7,8-Diaminopelargonic acid aminotransferase, an enzyme involved in biotin biosynthesis by microorganisms (1973), Agric. Biol. Chem., 37, 2683-2684.
[Stoner 1975b] Stoner, G.L.; Eisenberg, M.A. Biosynthesis of 7,8-diaminopelargonic acid from 7-keto-8-aminopelargonic acid and S-adenosyl-L-methionine. The kinetics of the reaction (1975), J. Biol. Chem., 250, 4037-4043.
[Van Arsdell 2005] Van Arsdell, S.W.; Perkins, J.B.; Yocum, R.R.; Luan, L.; Howitt, C.L.; Chatterjee, N.P.; Pero, J.G. Removing a bottleneck in the Bacillus subtilis biotin pathway: bioA utilizes lysine rather than S-adenosylmethionine as the amino donor in the KAPA-to-DAPA reaction (2005), Biotechnol. Bioeng., 91, 75-83.
[Mann 2006] Mann, S.; Ploux, O. 7,8-Diaminoperlargonic acid aminotransferase from Mycobacterium tuberculosis, a potential therapeutic target. Characterization and inhibition studies (2006), FEBS J., 273, 4778-4789.
[Mann 2009] Mann, S.; Colliandre, L.; Labesse, G.; Ploux, O. Inhibition of 7,8-diaminopelargonic acid aminotransferase from Mycobacterium tuberculosis by chiral and achiral anologs of its substrate: biological implications (2009), Biochimie, 91, 826-834.
[Dey 2010] Dey, S.; Lane, J.M.; Lee, R.E.; Rubin, E.J.; Sacchettini, J.C. Structural characterization of the Mycobacterium tuberculosis biotin biosynthesis enzymes 7,8-diaminopelargonic acid synthase and dethiobiotin synthetase (2010), Biochemistry, 49, 6746-6760.
[Mann 2013] Mann, S.; Eveleigh, L.; Lequin, O.; Ploux, O. A microplate fluorescence assay for DAPA aminotransferase by detection of the vicinal diamine 7,8-diaminopelargonic acid (2013), Anal. Biochem., 432, 90-96.
[Cobessi 2012] Cobessi, D.; Dumas, R.; Pautre, V.; Meinguet, C.; Ferrer, J.L.; Alban, C. Biochemical and structural characterization of the Arabidopsis bifunctional enzyme dethiobiotin synthetase-diaminopelargonic acid aminotransferase: evidence for substrate channeling in biotin synthesis (2012), Plant Cell, 24, 1608-1625.
[Shi 2012] Shi, C.; Aldrich, C.C. Design and synthesis of potential mechanism-based inhibitors of the aminotransferase BioA involved in biotin biosynthesis (2012), J. Org. Chem., 77, 6051-6058.
[Dai 2014] Dai, R.; Wilson, D.J.; Geders, T.W.; Aldrich, C.C.; Finzel, B.C. Inhibition of Mycobacterium tuberculosis transaminase BioA by aryl hydrazines and hydrazides (2014), ChemBioChem, 15, 575-586.
[Dai 2015] Dai, R.; Geders, T.W.; Liu, F.; Park, S.W.; Schnappinger, D.; Aldrich, C.C.; Finzel, B.C. Fragment-based exploration of binding site flexibility in Mycobacterium tuberculosis BioA (2015), J. Med. Chem., 58, 5208-5217.
[Billones 2017] Billones, J.B.; Carrillo, M.C.; Organo, V.G.; Sy, J.B.; Clavio, N.A.; Macalino, S.J.; Emnacen, I.A.; Lee, A.P.; Ko, P.K.; Concepcion, G.P. In silico discovery and in vitro activity of inhibitors against Mycobacterium tuberculosis 7,8-diaminopelargonic acid synthase (Mtb BioA) (2017), Drug Des. Devel. Ther., 11, 563-574 .
[Bezsudnova 2018] Bezsudnova, E.Y.; Stekhanova, T.N.; Popinako, A.V.; Rakitina, T.V.; Nikolaeva, A.Y.; Boyko, K.M.; Popov, V.O. Diaminopelargonic acid transaminase from Psychrobacter cryohalolentis is active towards (S)-(-)-1-phenylethylamine, aldehydes and alpha-diketones (2018), Appl. Microbiol. Biotechnol., 102, 9621-9633 .
[Shi 2017] Shi, F.; Si, H.; Ni, Y.; Zhang, L.; Li, Y. Transaminase encoded by NCgl2515 gene of Corynebacterium glutamicum ATCC13032 is involved in gamma-aminobutyric acid decomposition (2017), Process Biochem., 55, 55-60 .